Reaction catalysed:
- all-trans-zeaxanthin + 2 O2 = crocetin dialdehyde + 2 3beta-hydroxy-beta-cyclocitral
Rhea reactions: all-trans-zeaxanthin + 2 O2 = crocetin dialdehyde + 2 3beta-hydroxy-beta-cyclocitral (RHEA:26397)
Cofactors recorded on its proteins: Fe(2+) (1)

Swiss-Prot proteins (1 in 1 organisms):
- Crocus sativus (Saffron crocus): ZCD (Q84K96)

This is EC 1.13.11.84, crocetin dialdehyde synthase.
Other names: zeaxanthin 7,8-dioxygenase
Class: Oxidoreductases (EC 1.-.-.-) > Acting on single donors with incorporation of molecular oxygen (oxygenases). The oxygen incorporated need not be derived from O2 (EC 1.13.-.-) > With incorporation of two atoms of oxygen (EC 1.13.11.-)
Comments:
- The enzyme, characterized from the plant Crocus sativus (saffron), acts twice, cleaving 3beta-hydroxy-beta-cyclocitral off each 3-hydroxy end group.
- It is part of the zeaxanthin degradation pathway in that plant, leading to the different compounds that impart the color, flavor and aroma of the saffron spice.
- The enzyme can similarly cleave the 7-8 double bond of other carotenoids with a 3-hydroxy-beta-carotenoid end group.
- Formerly EC 1.14.99.42 and EC 1.14.99.n3.
